Dodecyl sulfate degradation pathway (EAWAG Biocatalysis/Biodegradation Database)

Dodecyl Sulfate Pathway Map
In nature, dodecyl sulfate commonly exists as sodium dodecyl sulfate (SDS), which is the component of a variety of synthetic surfactants. The persistent presence of SDS in domestic and industrial effluents have prompted manufacturers' attention on its biodegradation. Much research has shown that Pseudomonads have the capacity to degrade sulfate esters of long-chain primary alcohols.
The biodegradation of dodecyl sulfate biodegradation is initiated with the liberation of inorganic sulfate by alkyl sulfatase, then the liberated alcohol is oxidized to lauric acid by an alcohol dehydrogenase through the alk pathway. The genetics and enzymology of the alk pathway have been investigated in detail. The alk genes are in two operons, alkBFGHJKL and alkST, which encode the proteins necessary for the degradation of five to twelve-carbon linear alkanes. At last, lauric acid is further degraded via beta-oxidation (Davis et al., 1992; van Beilen et al., 1992).
Organisms known to start this pathway: Pseudomonas oleovorans.

Reactions in order from the starting compound:
1. Dodecyl sulfate (CCCCCCCCCCCCOS([O-])(=O)=O) + H2O => 1-Dodecanol (CCCCCCCCCCCCO) + SO42- + H+; catalysed by alkyl sulfatase (EC 3.1.6.-); rule bt0143: Alkyl or aryl sulfate to Alkyl or aryl 1-ol; reference: Davison J, Brunel F, Phanopoulos A, Prozzi D, Terpstra P. Gene (1992) 114(1): 19-24.
2. 1-Dodecanol (CCCCCCCCCCCCO) + NAD+ => Dodecanal (CCCCCCCCCCCC=O) + NADH + H+; catalysed by alcohol dehydrogenase (EC 1.1.1.1); rule bt0001: primary Alcohol to Aldehyde; reference: van Beilen JB, Eggink G, Enequist H, Bos R, Witholt B. Mol Microbiol (1992) 6(21): 3121-36.
3. Dodecanal (CCCCCCCCCCCC=O) + NAD+ + H2O => Lauric acid (CCCCCCCCCCCC([O-])=O) + NADH + 2H+; catalysed by aldehyde dehydrogenase (NAD+) (EC 1.2.1.3); rule bt0003: Aldehyde to Carboxylate; reference: Kok M, Oldenhuis R, van der Linden MP, Meulenberg CH, Kingma J, Witholt B. J Biol Chem (1989) 264(10): 5442-51.
4. Lauric acid (CCCCCCCCCCCC([O-])=O) + ATP + CoA-SH + H+ => Lauroyl-CoA (CCCCCCCCCCCC(=O)SCCNC(=O)CCNC(=O)C(O)C(C)(C)COP(O)(=O)OP(O)(=O)OCC1OC(C(O)C1OP(O)(O)=O)n1cnc2c(N)ncnc12) + AMP + PPi; catalysed by acyl-CoA synthetase (EC 6.2.1.3); reference: van Beilen JB, Eggink G, Enequist H, Bos R, Witholt B. Mol Microbiol (1992) 6(21): 3121-36.

Text map:
              Dodecyl Sulfate
           Pseudomonas oleovorans
                     |
                     |
                     | alkyl sulfatase
                     |
                     |
                     v
                1-Dodecanol
                     |
                     |
                     | alcohol dehydrogenase
                     |
                     |
                     v
                 Dodecanal
                     |
                     |
                     | aldehyde dehydrogenase (NAD+)
                     |
                     |
                     v
                Lauric acid
                     |
                     |
                     | acyl-CoA synthetase
                     |
                     |
                     v
                Lauroyl-CoA
                     |
                     |
                     |
                     |
                     |
                     v
               Intermediary
                Metabolism
                  (KEGG)